Reaction: GDP + a sialyl-Lewis x epitope = GDP-beta-L-fucose + an N-acetyl-alpha-neuraminyl-(2->3)-beta-D-galactosyl-(1->4)-N-acetyl-beta-D-glucosaminyl derivative
Not balanced or not checked.
Compounds:
- GDP (MNXM1103285; chebi:58189), C10H12N5O11P2, charge -3, SMILES NC1=NC2=C(N=CN2[C@@H]2O[C@H](COP(=O)([O-])OP(=O)([O-])[O-])[C@@H](O)[C@H]2O)C(=O)N1
- a sialyl-Lewis x epitope (MNXM735773; metacycM:sLex-Antigen), C31H50N2O23*, charge -1, SMILES [*]O[C@@H]1O[C@H](CO)[C@@H](O[C@@H]2O[C@H](CO)[C@H](O)[C@H](O[C@@]3(C(=O)[O-])C[C@H](O)[C@@H](NC(C)=O)[C@H]([C@H](O)[C@H](O)CO)O3)[C@H]2O)[C@H](O[C@@H]2O[C@@H](C)[C@@H](O)[C@@H](O)[C@@H]2O)[C@H]1NC(C)=O
- GDP-beta-L-fucose (MNXM1364176; chebi:57273), C16H23N5O15P2, charge -2, SMILES C[C@@H]1O[C@H](OP(=O)([O-])OP(=O)([O-])OC[C@H]2O[C@@H](N3C=NC4=C3N=C(N)NC4=O)[C@H](O)[C@@H]2O)[C@@H](O)[C@H](O)[C@@H]1O
- an N-acetyl-alpha-neuraminyl-(2->3)-beta-D-galactosyl-(1->4)-N-acetyl-beta-D-glucosaminyl derivative (MNXM737204; chebi:136545), C25H40N2O19*, charge -1, SMILES [*]O[C@@H]1O[C@H](CO)[C@@H](O[C@@H]2O[C@H](CO)[C@H](O)[C@H](O[C@]3(C(=O)[O-])C[C@H](O)[C@@H](NC(C)=O)[C@H]([C@H](O)[C@H](O)CO)O3)[C@H]2O)[C@H](O)[C@H]1NC(C)=O

The same reaction in each source database:
- MetaCyc: GDP-beta-L-fucose + an N-acetyl-alpha-neuraminyl-(2->3)-beta-D-galactosyl-(1->4)-N-acetyl-beta-D-glucosaminyl-R => a sialyl-Lewis x epitope + H+ + GDP
- ModelSEED: alpha-N-Acetylneuraminyl-2,3-beta-D-galactosyl-1,4-N-acetyl-D- glucosaminyl-glycoprotein + GDP-beta-L-fucose = GDP + sLex-Antigen

Names: 4-galactosyl-N-acetylglucosaminide 3-alpha-L-fucosyltransferase
EC numbers: 2.4.1.152 (4-galactosyl-N-acetylglucosaminide 3-alpha-L-fucosyltransferase)
Source identifiers: MetaCyc RXN-18254, ModelSEED rxn47066
MetaNetX MNXR121543
